MNXR118028: reaction in the MetaNetX namespace

Reaction: a phosphatidate (MNXM1107831) + ATP (MNXM3) = ADP (MNXM40333) + a 1,2-diacyl-sn-glycerol 3-diphosphate (MNXM733513)
Mass and charge balanced.
Compounds:
- a phosphatidate (MNXM1107831; metacycM:L-PHOSPHATIDATE), C5H5O8P*2, charge -2, SMILES [*]C(=O)OC[C@H](COP(=O)([O-])[O-])OC([*])=O
- ATP (MNXM3; chebi:30616), C10H12N5O13P3, charge -4, SMILES NC1=NC=NC2=C1N=CN2[C@@H]1O[C@H](COP(=O)([O-])OP(=O)([O-])OP(=O)([O-])[O-])[C@@H](O)[C@H]1O
- ADP (MNXM40333; chebi:456216), C10H12N5O10P2, charge -3, SMILES NC1=NC=NC2=C1N=CN2[C@@H]1O[C@H](COP(=O)([O-])OP(=O)([O-])[O-])[C@@H](O)[C@H]1O
- a 1,2-diacyl-sn-glycerol 3-diphosphate (MNXM733513; metacycM:DIACYLGLYCEROL-PYROPHOSPHATE), C5H5O11P2*2, charge -3, SMILES [*]C(=O)OC[C@H](COP(=O)([O-])OP(=O)([O-])[O-])OC([*])=O
EC numbers: 2.7.4

The same reaction in each source database:
- MetaCyc RXN-13336: a phosphatidate + ATP <=> a 1,2-diacyl-sn-glycerol 3-diphosphate + ADP
